Alternate Carbon and Nitrogen source, Amines and Polyamines Metabolism in Escherichia coli BL21(DE3)
Subsystem of iEC1356_Bl21DE3, a genome-scale metabolic model of Escherichia coli BL21(DE3). It holds 1 reaction and 1 gene.
The model file names no subsystems; reactions are grouped by the subsystem or pathway that their identifiers have in BiGG, VMH, KEGG or MetaCyc, so a group may be only a fragment of its pathway.

- Betaine aldehyde + H2O + NADP+ => Glycine betaine + 2 H+ + NADPH in the cytosol. Betaine-aldehyde dehydrogenase (EC 1.2.1.8), encoded by ECD_RS01415.